TAF4: innate immunity interactions
Curated in InnateDB. Organism: Homo sapiens.

Complex of 3 interactors (physical association). pull down, PMID 20557936